EC 2.7.3.3: arginine kinase (BRENDA) (part 8 of 11)
Reaction: ATP + L-arginine = ADP + Nomega-phospho-L-arginine

Variants (continued):
- S106G (the mutant shows increased Km values and turnover number for L-Arg (about 60% affinity) and ATP as well as decreased catalytic efficiency (to about 60%) compared to the wild type enzyme); Ascaris suum [Nagataki 2012]
- S282G (2.81fold increase in KM-value for L-arginine compared to wild-type value, 16.34fold increase in KM-value for ATP compared to wild-type value, turnover number is 88.7% of the wild-type value); Apostichopus japonicus [Uda 2004]
- S312G/E314V/F315D/E317A/S318A/G321S (slight arginine kinase activity); Apostichopus japonicus [Zhang 2006b]
- S312R/F315H/V319E (modest AK activity); Apostichopus japonicus [Zhang 2006b]
- S63G (5.1% of Vmax of recombinant wild-type enzyme, Km-value for L-Arg is 516% of that of the wild-type enzyme); Nautilus pompilius [Suzuki 2000]
- S63T (0.3% of Vmax of recombinant wild-type enzyme); Nautilus pompilius [Suzuki 2000]
- S79A (the SES complex dissociation constant (Ki SES: 3.62 mM) is ten times than that of the wild-type (0.34 mM). This suggests the significant involvement of the S79 residue in binding processes at the second arginine substrate, i.e., in displaying substrate inhibition); Paramecium tetraurelia [Yano 2018]
- T273A (site-directed mutagenesis, the mutation leads to significant loss of activity, obviously decreased substrate synergism and structural stability compared to the wild-type enzyme, the enzyme structure is impaired and the enzyme protein in a partially unfolded state); Locusta migratoria manilensis [Wu 2014]
- T273D (site-directed mutagenesis, the mutation does not significantly affect the enzyme activity and structure); Locusta migratoria manilensis [Wu 2014]
- T273G (site-directed mutagenesis, the mutation leads to significant loss of activity, obviously decreased substrate synergism and structural stability compared to the wild-type enzyme, the enzyme structure is impaired and the enzyme protein in a partially unfolded state); Locusta migratoria manilensis [Wu 2014]
- T273S (site-directed mutagenesis, the mutation does not significantly affect the enzyme activity and structure); Locusta migratoria manilensis [Wu 2014]
- V81A (the SES complex dissociation constant (Ki SES: 2.16 mM) is significantly larger (seven times) than that of the wildtype, similar to the S79A mutant. The regression curve also resembles that of the S79A mutant, indicating that substrate inhibition is not absent, but rather weakened); Paramecium tetraurelia [Yano 2018]
- W208A (mutant enzyme shows 70.3% of the wild-type enzyme in the forward reaction. Mutation makes the enzyme susceptible to heat and denaturants, sich as guanidine HCl); Apostichopus japonicus [Guo 2004]
- W218A (mutation causes almost complete loss of activity and decreases the melting temperature in differential scanning calometry profiles and decreases stability against guanidine hydrochloride denaturation); Apostichopus japonicus [Guo 2004]
- Y68A (introduction of a Y68A mutation in both domains virtually abolishes catalytic activity. Significant residual activity is observed, when the Y68A mutation is introduced only into domain 2 of the two-domain enzyme. A similar mutation in domain 1 of the two domain enzyme reduces activity to a much lower extent); Abyssogena kaikoi [Uda 2008]
- Y68G (the mutation in domain 1 or 2 leads to almost no catalytic activity); Anthopleura japonica [Tada 2010]
- Y68S (mutant enzyme without activity); Nautilus pompilius [Suzuki 2000]
- Y75D (mutant shows strong synergism. Fluorescence spectrum shows a red shift); Locusta migratoria manilensis [Wu 2008a]
- Y75D/P272R (characteristics similar to those of the wild-type enzyme); Locusta migratoria manilensis [Wu 2008a]
- Y75F (mutant shows strong synergism. Fluorescence spectrum shows a red shift); Locusta migratoria manilensis [Wu 2008a]
- Y75F/P272G (the synergism is almost completely lost. Fluorescence spectrum shows a red shift); Locusta migratoria manilensis [Wu 2008a]
- Y89Q (the mutant shows increased catalytic efficiency for L-arginine and D-arginine compared to the wild type enzyme); Sabellastarte spectabilis [Uda 2010]
- Y89R (1.35fold increase in KM-value for L-arginine compared to wild-type value, turnover number is 35.9% of the wild-type value); Apostichopus japonicus [Uda 2004]

Subunits:
- enzyme three-dimensional structure simulation and modelling, epitope prediction, overview. The enzyme has seven conformational B-cell epitopes; Procambarus clarkii [Chen 2013]
- the enzyme sequence is structurally divided into two domains, N- and C-terminal domains; Sulfurovum lithotrophicum [Suzuki 2013]
- x * 37687, calculation from amino acid sequence determined from cyanogen bromide fragments; Homarus gammarus [Regnouf 1974]
- x * 38000, SDS-PAGE; Amphioctopus fangsiao [Shen 2012]
- x * 40000, SDS-PAGE; Portunus trituberculatus, Phytomonas sp., Penaeus japonicus, Lucilia cuprina, Tribolium castaneum, Frankliniella occidentalis [Livera 1989, Canepa 2011, Wang 2013b, Ilg 2012, Zhang 2020, Dong 2019]
- x * 40000, about, SDS-PAGE; Penaeus vannamei [Lopez-Zavala 2013]
- x * 40000, about, sequence calculation; Amphibalanus amphitrite [Zhang 2016]
- x * 40000, calculated from amino acid sequence; Macrobrachium rosenbergii, Locusta migratoria manilensis [Arockiaraj 2011, Wu 2012]
- x * 40000, isozyme AK1, SDS-PAGE; Tetrahymena pyriformis [Michibata 2014]
- x * 40000, native and recombinant enzyme, SDS-PAGE; Scylla serrata [Shen 2011]
- x * 40100, calculation from nucleotide sequence; Trypanosoma brucei [Pereira 2002]
- x * 40201, calculation from nucleotide sequence; Trypanosoma cruzi [Pereira 2000]
- x * 40238, calculation from nucleotide sequence; Limulus polyphemus [Strong 1995]
- x * 40500, SDS-PAGE; Portunus trituberculatus, Nautilus pompilius, Octopus vulgaris, Sepioteuthis lessoniana [Livera 1989, Suzuki 2000]
- x * 41000, SDS-PAGE; Daphnia magna [Rao 2020]
- x * 45000, SDS-PAGE; Trypanosoma brucei [Ooi 2015]
- x * 45341, recombinant enzyme, calculated from amino acid sequence; Ascaris suum [Nagataki 2012]
- x * 45376, calculated from sequence; Toxocara canis [Wickramasinghe 2007]
- x * 46000, recombinant terminally His-tagged enzyme, SDS-PAGE; Teladorsagia circumcincta, Haemonchus contortus [Umair 2013]
- x * 55000, recombinant His-tagged isozyme AK1, SDS-PAGE; Trypanosoma brucei brucei [Voncken 2013]
- x * 80000, SDS-PAGE; Corbicula japonica, Solen strictus, Abyssogena kaikoi [Suzuki 2002, Suzuki 2012]
- x * 80000, isozyme AK2, SDS-PAGE; Tetrahymena pyriformis [Michibata 2014]
- x * 85000, maltose-binding protein-fused enzyme, SDS-PAGE; Toxocara canis [Kulathunga 2012]
- x * 85000, recombinant enzyme fused to maltose-binding protein, SDS-PAGE; Ascaris suum [Nagataki 2012]
- dimer; Apostichopus japonicus [Zhang 2006b, Wu 2011]
- dimer (2 * 40000); Molpadia arenicola [Seals 1988]
- dimer (2 * 40000, Superdex 75 gel filtration); Sabellastarte spectabilis [Uda 2007]
- dimer (2 * 42000, SDS-PAGE); Paracentrotus lividus, Apostichopus japonicus [Ratto 1988, Zhang 2006a]
- dimer (2 * 42273, calculated from sequence); Sabellastarte spectabilis [Uda 2007]
- dimer (2 * 42887, calculated from sequence); Sabellastarte spectabilis [Uda 2007]
- homodimer (2 * 40000, SDS-PAGE); Penaeus chinensis [Liu 2006]
- monomer (1 * 37400); Phormia regina [Baker 1976]
- monomer (1 * 39600, about, sequence calculation, 1 * 37000, His-tagged recombinant enzyme, SDS-PAGE); Myzostoma cirriferum [Yano 2016]
- monomer (1 * 40000); Euphausia superba [Si 2014]
- monomer (1 * 40000, SDS-PAGE); Manduca sexta, Penaeus aztecus, Locusta migratoria manilensis, Anthopleura japonica [Rosenthal 1977, France 1997, Li 2006, Tada 2010]
- monomer (1 * 40000, about, SDS-PAGE and mass spectrometry); Procambarus clarkii [Chen 2013]
- monomer (1 * 42000); Pecten maximus [Reddy 1991]
- monomer (1 * 55000, SDS-PAGE); Sthenoteuthis oualaniensis [Storey 1977]
- monomer (1 * 79933, calculation from nucleotide sequence); Anthopleura japonica [Suzuki 1997]
- monomer (1 * 80000, SDS-PAGE); Anthopleura japonica [Suzuki 1997]
- tetramer (4 * 38000-39000, sedimentation equilibrium in presence of 6 M guanidine hydrochloride, gel filtration in 8 M urea); Sabella pavonina [Robin 1975]

Molecular weight:
- 150000 Da (sedimentation equilibrium centrifugation); Sabella pavonina [Robin 1975, Robin 1971]
- 33000 Da (His-tagged recombinant enzyme, gel filtration); Myzostoma cirriferum [Yano 2016]
- 36000 Da (gel filtration); Apis mellifera [Cheung 1973]
- 37000 Da; Myzostoma cirriferum [Yano 2016]
- 37400 Da; Phormia regina [Baker 1976]
- 37687 Da (x * 37687, calculation from amino acid sequence determined from cyanogen bromide fragments); Homarus gammarus [Regnouf 1974]
- 38000 Da (x * 38000, SDS-PAGE); Amphioctopus fangsiao [Shen 2012]
- 39020 calculated from sequence, PyAK2; Mizuhopecten yessoensis [Yang 2020]
- 39600 Da; Myzostoma cirriferum [Yano 2016]
- 40000 Da; Tetrahymena pyriformis, Procambarus clarkii, Corallium japonicum, Corallium rubrum [Michibata 2014, Chen 2013, Matsuo 2017]
- 40000 Da (1 * 40000); Euphausia superba [Si 2014]
- 40000 Da (1 * 40000, SDS-PAGE); Anthopleura japonica [Tada 2010]
- 40000 Da (2 * 40000); Molpadia arenicola [Seals 1988]
- 40000 Da (2 * 40000, SDS-PAGE); Penaeus chinensis [Liu 2006]
- 40000 Da (2 * 40000, Superdex 75 gel filtration); Sabellastarte spectabilis [Uda 2007]
- 40000 Da (SDS-PAGE); Strongylocentrotus purpuratus, Isostychopus badonotus, Cissites cephalotes, Penaeus vannamei, Locusta migratoria manilensis, Penaeus monodon, Pandalus borealis, Pleoticus muelleri, Penaeus indicus, Penaeus merguiensis, Penaeus notialis, Tribolium castaneum, Frankliniella occidentalis [Held 2007a, Tanaka 2007, Garcia-Orozco 2007, Li 2006, Yao 2009, Ortea 2009, Zhang 2020, Dong 2019]
- 40000 Da (equilibrium sedimentation); Homarus americanus [Blethen 1967]
- 40000 Da (gel filtration); Drosophila melanogaster, Penaeus aztecus [Wallimann 1973, France 1997]
- 40000 Da (sedimentation equilibrium centrifugation); Manduca sexta [Rosenthal 1977]
- 40000 Da (x * 40000, SDS-PAGE); Portunus trituberculatus, Phytomonas sp., Penaeus japonicus, Lucilia cuprina [Livera 1989, Canepa 2011, Wang 2013b, Ilg 2012]
- 40000 Da (x * 40000, about, SDS-PAGE); Penaeus vannamei [Lopez-Zavala 2013]
- 40000 Da (x * 40000, about, sequence calculation); Amphibalanus amphitrite [Zhang 2016]
- 40000 Da (x * 40000, calculated from amino acid sequence); Macrobrachium rosenbergii, Locusta migratoria manilensis [Arockiaraj 2011, Wu 2012]
- 40000 Da (x * 40000, native and recombinant enzyme, SDS-PAGE); Scylla serrata [Shen 2011]
- 40100 Da (x * 40100, calculation from nucleotide sequence); Trypanosoma brucei [Pereira 2002]
- 40201 Da (x * 40201, calculation from nucleotide sequence); Trypanosoma cruzi [Pereira 2000]
- 40238 Da (x * 40238, calculation from nucleotide sequence); Limulus polyphemus [Strong 1995]
- 40500 Da (x * 40500, SDS-PAGE); Portunus trituberculatus, Nautilus pompilius, Octopus vulgaris, Sepioteuthis lessoniana [Livera 1989, Suzuki 2000]
- 40570 Da (SDS-PAGE); Periplaneta americana [Sookrung 2006]
- 40640 calculated from sequence, PyAK1; Mizuhopecten yessoensis [Yang 2020]
- 41000 Da (SDS-PAGE); Daphnia magna [Rao 2020]
- 41500 Da (isoform AK1, estimated from SDS-PAGE); Ctenocephalides felis [Werr 2009]
- 42000 Da; Pecten maximus [Reddy 1991]
- 42000 Da (2 * 42000, SDS-PAGE); Paracentrotus lividus, Apostichopus japonicus [Ratto 1988, Zhang 2006a]
- 42000 Da (SDS-PAGE); Bombyx mori [Liu 2009]
- 42000 Da (sedimentation equilibrium centrifugation); Homarus gammarus [Landon 1972]
- 42273 Da (2 * 42273, calculated from sequence); Sabellastarte spectabilis [Uda 2007]
- 42887 Da (2 * 42887, calculated from sequence); Sabellastarte spectabilis [Uda 2007]
- 42890 Da (calculated from sequence of cDNA); Sabellastarte spectabilis [Uda 2007]
- 43000 Da (gel filtration); Periplaneta americana [Brown 2004a]
- 43000 Da (immobilized metal ion affinity chromatography); Polybetes pythagoricus [Laino 2017]
- 43400 Da (isoform AK2, estimated from SDS-PAGE); Ctenocephalides felis [Werr 2009]
- 43730 calculated from sequence, PyAK4; Mizuhopecten yessoensis [Yang 2020]
- 45000 Da (x * 45000, SDS-PAGE); Trypanosoma brucei [Ooi 2015]
- 45341 Da (x * 45341, recombinant enzyme, calculated from amino acid sequence); Ascaris suum [Nagataki 2012]
- 45376 Da (x * 45376, calculated from sequence); Toxocara canis [Wickramasinghe 2007]
- 45380 Da (calculated from sequence of cDNA); Toxocara canis [Wickramasinghe 2007]
- 46000 Da; Teladorsagia circumcincta, Haemonchus contortus [Umair 2013]
- 55000 Da; Trypanosoma brucei brucei [Voncken 2013]
- 55000 Da (gel filtration); Sthenoteuthis oualaniensis [Storey 1977]
- 79933 Da (1 * 79933, calculation from nucleotide sequence); Anthopleura japonica [Suzuki 1997]
- 80000 Da; Molpadia arenicola, Tetrahymena pyriformis [Seals 1988, Michibata 2014]
- 80000 Da (SDS-PAGE); Penaeus chinensis [Liu 2006]
- 80000 Da (fusion proteins with hexameric His tag, gel filtration); Sabellastarte spectabilis [Uda 2007]
- 80000 Da (gel filtration); Anthopleura japonica [Suzuki 1997]
- 80000 Da (x * 80000, SDS-PAGE); Corbicula japonica, Solen strictus, Abyssogena kaikoi [Suzuki 2002, Suzuki 2012]
- 81000 Da (gel filtration); Paracentrotus lividus [Ratto 1988]
- 82000 Da (calculated from sequence); Abyssogena kaikoi [Uda 2008]
- 83270 calculated from sequence, PyAK3; Mizuhopecten yessoensis [Yang 2020]
- 85000 Da (x * 85000, maltose-binding protein-fused enzyme, SDS-PAGE); Toxocara canis [Kulathunga 2012]
- 85000 Da (x * 85000, recombinant enzyme fused to maltose-binding protein, SDS-PAGE); Ascaris suum [Nagataki 2012]

pH optimum:
- 5.8 (synthesis of ATP); Portunus trituberculatus [Livera 1989]
- 6 (optimal pH for the formation of arginine and ATP); Isostychopus badonotus [Held 2007a]
- 6 (reverse direction assay at); Caenorhabditis elegans [Fraga 2015]
- 6 (synthesis of arginine and ATP); Penaeus aztecus [France 1997]
- 6.1 (synthesis of ATP); Penaeus japonicus [Livera 1989]
- 6.2-6.3 (synthesis of ATP); Sabella pavonina [Robin 1971]
- 6.3 (synthesis of ATP, 20 mM phosphate buffer); Sthenoteuthis oualaniensis [Storey 1977]
- 6.5-7.5 (reverse reaction); Periplaneta americana [Brown 2004a]
- 6.6 (formation of arginine and ATP); Strongylocentrotus purpuratus [Held 2007b]
- 6.6 (optimal pH for the formation of arginine and ATP); Strongylocentrotus purpuratus [Held 2007a]
- 6.9 (synthesis of ATP, 20 mM Tris-HCl buffer); Sthenoteuthis oualaniensis [Storey 1977]
- 7.1-7.2 (synthesis of ATP); Apis mellifera [Cheung 1973]
- 7.2 (formation of ATP, enzyme from third stage juveniles); Steinernema carpocapsae [Platzer 1999]
- 7.3 (formation of ATP, enzyme from adult); Steinernema carpocapsae [Platzer 1999]
- 7.5; Teladorsagia circumcincta, Haemonchus contortus [Umair 2013]
- 7.5 (assay at); Myzostoma cirriferum, Trypanosoma brucei brucei [Yano 2016, Voncken 2013]
- 7.5-8; Pecten maximus [Reddy 1991]
- 7.8 (formation of arginine phosphate, enzyme from third-stage juveniles); Steinernema carpocapsae [Platzer 1999]
- 7.9; Homarus gammarus, Molpadia arenicola [Virden 1965, Seals 1988]
- 7.9-8.5 (formation of arginine phosphate, enzyme from adult); Steinernema carpocapsae [Platzer 1999]
- 7.9-9.1; Anthopleura japonica [Suzuki 1997]
- 8; Euphausia superba [Si 2014]
- 8 (assay at); Tetrahymena pyriformis, Caenorhabditis elegans, Sulfurovum lithotrophicum, Locusta migratoria manilensis, Euphausia superba [Michibata 2014, Fraga 2015, Suzuki 2013, Wu 2014, Fang 2014]
- 8 (formation of arginine phosphate and ADP); Strongylocentrotus purpuratus [Held 2007b]
- 8 (forward direction assay at); Caenorhabditis elegans [Fraga 2015]
- 8 (optimal pH for the formation of arginine phosphate and ADP); Strongylocentrotus purpuratus, Isostychopus badonotus [Held 2007a]
- 8.2; Trypanosoma cruzi [Pereira 2000]
- 8.2 (synthesis of N-phospho-L-arginine, 20 mM Tris-HCl buffer or 20 mM phosphate buffer); Sthenoteuthis oualaniensis [Storey 1977]
- 8.3 (synthesis of N-phospho-L-arginine); Apis mellifera [Cheung 1973]
- 8.4; Musca domestica [Rockstein 1972]
- 8.5; Macrobrachium rosenbergii [Arockiaraj 2011]
- 8.5 (forward reaction); Periplaneta americana [Brown 2004a]
- 8.5 (in the process of forward reaction); Metapenaeus ensis [Wang 2009]
- 8.5 (synthesis of arginine phosphate and ADP); Penaeus aztecus [France 1997]
- 8.5-9.5; Daphnia magna [Rao 2020]
- 8.6; Locusta migratoria manilensis [Wu 2007a, Li 2006]
- 8.6 (assay at); Polybetes pythagoricus [Laino 2017]
- 8.6 (synthesis direction of phosphoarginine and ADP); Locusta migratoria manilensis [Wu 2007b]
- 8.6-8.9; Drosophila melanogaster [Wallimann 1973]
- 8.7-8.8 (synthesis of N-phospho-L-arginine); Sabella pavonina [Robin 1971]
- 9 (synthesis of N-phospho-L-arginine); Penaeus japonicus [Livera 1989]
- 9.2 (synthesis of N-phospho-L-arginine); Portunus trituberculatus [Livera 1989]

References:
[Livera 1989] Livera, W.C.D.; Shimizu, C. Comparison and characterization of arginine kinases purified from the prawn Penaeus japonicus (Kurumaebi) and the swimming crab Portunus trituberculatus (1989), Agric. Biol. Chem., 53, 2377-2386.
[Ratto 1988] Ratto, A.; Christen, R. Purification and characterization of arginine kinase from sea-urchin eggs (1988), Eur. J. Biochem., 173, 667-674.
[Storey 1977] Storey, K.B. Purification and characterization of arginine kinase from the mantle muscle of the squid, Symplectoteuthis oualaniensis. Role of the phosphagen/phosphagen kinase system in a highly aerobic muscle (1977), Arch. Biochem. Biophys., 179, 518-526.
[Rosenthal 1977] Rosenthal, G.A.; Dahlman, D.L.; Robinson, G.W. L-Arginine kinase from tobacco hornworm, Manduca sexta (L.). Purification, properties, and interaction with L-canavanine (1977), J. Biol. Chem., 252, 3679-3683.
[Regnouf 1974] Regnouf, F.; Kassab, R.; Fattoum, A. Primary structure of lobster-muscle arginine kinase. Isolation and characterization of the fragments produced by cyanogen-bromide cleavage (1974), Eur. J. Biochem., 44, 67-79.
[Cheung 1973] Cheung, A.C. Kinetic properties of arginine phosphokinase from honeybees, Apis mellifera L. (Hymenoptera, Apidae) (1973), Arch. Biochem. Biophys., 154, 28-39.
[Wallimann 1973] Wallimann, T.; Eppenberger, H.M. Properties of arginine kinase from Drosophila melanogaster (1973), Eur. J. Biochem., 38, 180-184.
[Landon 1972] Landon, M.F.; Oriol, C. Hydrodynamic properties of lobster arginine kinase (1972), Biochim. Biophys. Acta, 278, 227-232.
[Virden 1965] Virden, R.; Watts, D.C.; Baldwin, E. Adenosine 5‘-triphosphate-arginine phosphotransferase from Lobster muscle: purification and properties (1965), Biochem. J., 94, 536-544.
[Reddy 1991] Reddy, S.R.; Roustan, C.; Benyamin, Y Purification and properties of two molecular forms of arginine kinase from the adductor muscle of the scallop, Pecten maximus (1991), Comp. Biochem. Physiol. B, 99, 387-394.
[Seals 1988] Seals, J.D.; Grossman, S.H. Purification and characterization of arginine kinase from the sea cucumber caudina arenicola (1988), Comp. Biochem. Physiol. B, 89, 701-707.
[Baker 1976] Baker, G.T. Purification and some properties of arginine phosphokinase from the blow fly, Phormia regina (1976), Insect Biochem., 6, 449-456.
[Rockstein 1972] Rockstein, M.; Kumar, S.S. Arginine kinase from the housefly, Musca domestica. Purification and properties (1972), Insect Biochem., 2, 344-352.
[Blethen 1967] Blethen, S.L.; Kaplan, N.O. Purification of arginine kinase from lobster and a study of some factors affecting its reactivation (1967), Biochemistry, 6, 1413-1420.
[Robin 1975] Robin, Y.; Guillou, A.; Thoai, N.V. Unspecific arginine kinase of molecular weight 150 000. Amino acid composition, subunit structure and number of substrate binding sites (1975), Eur. J. Biochem., 52, 531-537.
[Robin 1971] Robin, Y.; Klotz, C.; van Thoai, N. Unspecific arginine kinase of molecular weight 150000 (1971), Eur. J. Biochem., 21, 170-178.
[Pereira 2002] Pereira, C.A.; Alonso, G.D.; Torres, H.N.; Flawia, M.M. Arginine kinase: a common feature for management of energy reserves in African and American flagellated trypanosomatids (2002), J. Eukaryot. Microbiol., 49, 82-85.
[France 1997] France, R.M.; Sellers, D.S.; Grossman, S.H. Purification, characterization, and hydrodynamic properties of arginine kinase from gulf shrimp (Penaeus aztecus) (1997), Arch. Biochem. Biophys., 345, 73-78.
[Strong 1995] Strong, S.J.; Ellington, W.R. Isolation and sequence analysis of the gene for arginine kinase from the chelicerate arthropod, Limulus polyphemus: insights into catalytically important residues (1995), Biochim. Biophys. Acta, 1246, 197-200.
[Platzer 1999] Platzer, E.G.; Wang, W.; Thompson, S.N.; Borchardt, D.B. Arginine kinase and phosphoarginine, a functional phosphagen, in the rhabditoid nematode Steinernema carpocapsae (1999), J. Parasitol., 85, 603-607.
[Suzuki 2002] Suzuki, T.; Sugimura, N.; Taniguchi, T.; Unemi, Y.; Murata, T.; Hayashida, M.; Yokouchi, K.; Uda, K.; Furukohri, T. Two-domain arginine kinases from the clams Solen strictus and Corbicula japonica: exceptional amino acid replacement of the functionally important D62 by G (2002), Int. J. Biochem. Cell Biol., 34, 1221-1229.
[Suzuki 2000] Suzuki, T.; Fukuta, H.; Nagato, H.; Umekawa, M. Arginine kinase from Nautilus pompilius, a living fossil. Site-directed mutagenesis studies on the role of amino acid residues in the Guanidino specificity region (2000), J. Biol. Chem., 275, 23884-23890.
[Pereira 2000] Pereira, C.A.; Alonso, G.D.; Paveto, M.C.; Iribarren, A.; Cabanas, M.L.; Torres, H.N.; Flawia, M.M. Trypanosoma cruzi arginine kinase characterization and cloning. A novel energetic pathway in protozoan parasites (2000), J. Biol. Chem., 275, 1495-1501.
[Suzuki 1997] Suzuki, T.; Kawasaki, Y.; Furukohri, T. Evolution of phosphagen kinase. Isolation, characterization and cDNA-derived amino acid sequence of two-domain arginine kinase from the sea anemone Anthopleura japonicus (1997), Biochem. J., 328, 301-306.
[Brown 2004a] Brown, A.E.; France, R.M.; Grossman, S.H. Purification and characterization of arginine kinase from the American cockroach (Periplaneta americana) (2004), Arch. Insect Biochem. Physiol., 56, 51-60.
[Guo 2004] Guo, Q.; Zhao, F.; Guo, S.Y.; Wang, X. The tryptophane residues of dimeric arginine kinase: roles of Trp-208 and Trp-218 in active site and conformation stability (2004), Biochimie, 86, 379-386.
[Uda 2004] Uda, K.; Suzuki, T. Role of amino acid residues on the GS region of Stichopus arginine kinase and Danio creatine kinase (2004), Protein J., 23, 53-64.
[Zhang 2006a] Zhang, J.W.; Guo, Q.; Zhao, T.J.; Liu, T.T.; Wang, X.C. Two fused proteins combining Stichopus japonicus arginine kinase and rabbit muscle creatine kinase (2006), Biochemistry (Moscow), 71, 983-988.
[Wu 2007a] Wu, Q.Y.; Li, F.; Zhu, W.J.; Wang, X.Y. Cloning, expression, purification, and characterization of arginine kinase from Locusta migratoria manilensis (2007), Comp. Biochem. Physiol. B Biochem. Mol. Biol., 148, 355-362.
[Held 2007a] Held, B.C.; Wright-Weber, B.; Grossman, S.H. Kinetic analysis of two purified forms of arginine kinase: absence of cooperativity in substrate binding of dimeric phosphagen kinase (2007), Comp. Biochem. Physiol. B Biochem. Mol. Biol., 148, 6-13.
[Sookrung 2006] Sookrung, N.; Chaicumpa, W.; Tungtrongchitr, A.; Vichyanond, P.; Bunnag, C.; Ramasoota, P.; Tongtawe, P.; Sakolvaree, Y.; Tapchaisri, P. Periplaneta americana arginine kinase as a major cockroach allergen among Thai patients with major cockroach allergies (2006), Environ. Health Perspect., 114, 875-880.
[Wickramasinghe 2007] Wickramasinghe, S.; Uda, K.; Nagataki, M.; Yatawara, L.; Rajapakse, R.P.; Watanabe, Y.; Suzuki, T.; Agatsuma, T. Toxocara canis: molecular cloning, characterization, expression and comparison of the kinetics of cDNA-derived arginine kinase (2007), Exp. Parasitol., 117, 124-132.
[Tanaka 2007] Tanaka, K.; Ichinari, S.; Iwanami, K.; Yoshimatsu, S.; Suzuki, T. Arginine kinase from the beetle Cissites cephalotes (Olivier). Molecular cloning, phylogenetic analysis and enzymatic properties (2007), Insect Biochem. Mol. Biol., 37, 338-345.
[Garcia-Orozco 2007] Garcia-Orozco, K.D.; Aispuro-Hernandez, E.; Yepiz-Plascencia, G.; Calderon-de-la-Barca, A.M.; Sotelo-Mundo, R.R. Molecular characterization of arginine kinase, an allergen from the shrimp Litopenaeus vannamei (2007), Int. Arch. Allergy Immunol., 144, 23-28.
[Zhang 2006b] Zhang, J.W.; Zhao, T.J.; Wang, S.L.; Guo, Q.; Liu, T.T.; Zhao, F.; Wang, X.C. The roles of C-terminal loop residues of dimeric arginine kinase from sea cucumber Stichopus japonicus in catalysis, specificity and structure (2006), Int. J. Biol. Macromol., 38, 203-210.
[Liu 2006] Liu, W.Q.; Rao, X.M.; Yu, Z.H. Alkaline unfolding and salt-induced folding of arginine kinase from shrimp Feneropenaeus chinensis under high pH conditions (2006), Int. J. Biol. Macromol., 38, 211-215.
[Uda 2007] Uda, K.; Suzuki, T. A novel arginine kinase with substrate specificity towards D-arginine (2007), Protein J., 26, 281-291.
[Li 2006] Li, M.; Wang, X.Y.; Bai, J.G. Purification and characterization of arginine kinase from locust (2006), Protein Pept. Lett., 13, 405-410.
[Wu 2007b] Wu, Q.; Li, F.; Zhu, W.; Wang, X. Cloning, expression, purification, and characterization of arginine kinase from Locusta migratoria manilensis (2007), Comp. Biochem. Physiol. B, 148B, 355-362.
[Held 2007b] Held, B.C.; Wright-Weber, B.; Grossman, S.H. Kinetic analysis of two purified forms of arginine kinase: Absence of cooperativity in substrate binding of dimeric phosphagen kinase (2007), Comp. Biochem. Physiol. B, 148B, 6-13.
[Uda 2008] Uda, K.; Yamamoto, K.; Iwasaki, N.; Iwai, M.; Fujikura, K.; Ellington, W.R.; Suzuki, T. Two-domain arginine kinase from the deep-sea clam Calyptogena kaikoi - evidence of two active domains (2008), Comp. Biochem. Physiol. B, 151, 176-182.
[Wu 2008a] Wu, Q.Y.; Li, F.; Wang, X.Y. Evidence that amino-acid residues are responsible for substrate synergism of locust arginine kinase (2008), Insect Biochem. Mol. Biol., 38, 59-65.
[Wang 2009] Wang, J.S.; Zheng, Z.L.; Lei, J.; Pan, J.C.; Zou, G.L. Cloning, expression, characterization and phylogenetic analysis of arginine kinase from greasyback shrimp (Metapenaeus ensis) (2009), Comp. Biochem. Physiol. B, 153, 268-274.
[Yao 2009] Yao, C.L.; Ji, P.F.; Kong, P.; Wang, Z.Y.; Xiang, J.H. Arginine kinase from Litopenaeus vannamei: cloning, expression and catalytic properties (2009), Fish Shellfish Immunol., 26, 553-558.
[Werr 2009] Werr, M.; Cramer, J.; Ilg, T. Identification and characterization of two arginine kinases from the parasitic insect Ctenocephalides felis (2009), Insect Biochem. Mol. Biol., 39, 634-645.
[Liu 2009] Liu, Z.; Xia, L.; Wu, Y.; Xia, Q.; Chen, J.; Roux, K.H. Identification and characterization of an arginine kinase as a major allergen from silkworm (Bombyx mori) larvae (2009), Int. Arch. Allergy Immunol., 150, 8-14.
[Ortea 2009] Ortea, I.; Canas, B.; Gallardo, J.M. Mass spectrometry characterization of species-specific peptides from arginine kinase for the identification of commercially relevant shrimp species (2009), J. Proteome Res., 8, 5356-5362.
[Wu 2011] Wu, Q.Y.; Li, F.; Wang, X.Y.; Chen, Z.J. Impact of inter-subunit interactions on the dimeric arginine kinase activity and structural stability (2011), Arch. Biochem. Biophys., 512, 61-68.
[Canepa 2011] Canepa, G.E.; Carrillo, C.; Miranda, M.R.; Saye, M.; Pereira, C.A. Arginine kinase in Phytomonas, a trypanosomatid parasite of plants (2011), Comp. Biochem. Physiol. B, 160, 40-43.
[Arockiaraj 2011] Arockiaraj, J.; Vanaraja, P.; Easwvaran, S.; Singh, A.; Alinejaid, T.; Othman, R.Y.; Bhassu, S. Gene profiling and characterization of arginine kinase-1 (MrAK-1) from freshwater giant prawn (Macrobrachium rosenbergii) (2011), Fish Shellfish Immunol., 31, 81-89.
[Tada 2010] Tada, H.; Suzuki, T. Cooperativity in the two-domain arginine kinase from the sea anemone Anthopleura japonicus. II. Evidence from site-directed mutagenesis studies (2010), Int. J. Biol. Macromol., 47, 250-254.
[Wu 2012] Wu, Q.Y.; Li, F.; Wang, X.Y.; Xu, K.L. Evidence that the amino acid residue Ile121 is involved in arginine kinase activity and structural stability (2012), Int. J. Biol. Macromol., 51, 369-377.
[Shen 2012] Shen, H.W.; Cao, M.J.; Cai, Q.F.; Ruan, M.M.; Mao, H.Y.; Su, W.J.; Liu, G.M. Purification, cloning, and immunological characterization of arginine kinase, a novel allergen of Octopus fangsiao (2012), J. Agric. Food Chem., 60, 2190-2199.
[Nagataki 2012] Nagataki, M.; Uda, K.; Jarilla, B.R.; Tokuhiro, S.; Wickramasinghe, S.; Suzuki, T.; Blair, D.; Agatsuma, T. Molecular and catalytic properties of an arginine kinase from the nematode Ascaris suum (2012), J. Helminthol., 86, 276-286.
[Uda 2010] Uda, K.; Matumoto, A.; Suzuki, T. Identification of the key amino acid residues in Sabellastarte arginine kinase for distinguishing chiral guanidino substrates (d- and l-arginine) (2010), J. Mol. Catal. B, 64, 75-80.
[Shen 2011] Shen, Y.; Cao, M.J.; Cai, Q.F.; Su, W.J.; Yu, H.L.; Ruan, W.W.; Liu, G.M. Purification, cloning, expression and immunological analysis of Scylla serrata arginine kinase, the crab allergen (2011), J. Sci. Food Agric., 91, 1326-1335.
[Suzuki 2012] Suzuki, T.; Yamamoto, K.; Tada, H.; Uda, K. Cold-adapted features of arginine kinase from the deep-sea clam Calyptogena kaikoi (2012), Mar. Biotechnol., 14, 294-303.
[Wang 2013b] Wang, J.; Yang, K.; Zhang, X. Characterization of the interaction between arginine kinase and siRNA (2013), Mar. Biotechnol., 15, 368-374.
[Kulathunga 2012] Kulathunga, D.G.; Wickramasinghe, S.; Rajapakse, R.P.; Yatawara, L.; Jayaweera, W.R.; Agatsuma, T. Immunolocalization of arginine kinase (AK) in Toxocara canis, Toxocara vitulorum, and Ascaris lumbricoides (2012), Parasitol. Res., 111, 663-671.
[Ilg 2012] Ilg, T.; Werr, M. Arginine kinase of the sheep blowfly Lucilia cuprina: Gene identification and characterization of the native and recombinant enzyme (2012), Pestic. Biochem. Physiol., 102, 115-123.
[Michibata 2014] Michibata, J.; Okazaki, N.; Motomura, S.; Uda, K.; Fujiwara, S.; Suzuki, T. Two arginine kinases of Tetrahymena pyriformis: characterization and localization (2014), Comp. Biochem. Physiol. B, 171, 34-41.
[Fraga 2015] Fraga, D.; Aryal, M.; Hall, J.E.; Rae, E.; Snider, M. Characterization of the arginine kinase isoforms in Caenorhabditis elegans (2015), Comp. Biochem. Physiol. B, 187, 85-101.
[Yano 2016] Yano, D.; Mimura, S.; Uda, K.; Suzuki, T. Arginine kinase from Myzostoma cirriferum, a basal member of annelids (2016), Comp. Biochem. Physiol. B, 198, 73-78.
[Umair 2013] Umair, S.; Knight, J.S.; Bland, R.J.; Simpson, H.V. Molecular and biochemical characterisation of arginine kinases in Haemonchus contortus and Teladorsagia circumcincta (2013), Exp. Parasitol., 134, 362-367.
[Chen 2013] Chen, H.L.; Mao, H.Y.; Cao, M.J.; Cai, Q.F.; Su, W.J.; Zhang, Y.X.; Liu, G.M. Purification, physicochemical and immunological characterization of arginine kinase, an allergen of crayfish (Procambarus clarkii) (2013), Food Chem. Toxicol., 62, 475-484.
[Suzuki 2013] Suzuki, T.; Soga, S.; Inoue, M.; Uda, K. Characterization and origin of bacterial arginine kinases (2013), Int. J. Biol. Macromol., 57, 273-277.
[Wu 2014] Wu, Q.Y.; Guo, H.Y.; Geng, H.L.; Ru, B.M.; Cao, J.; Chen, C.; Zeng, L.Y.; Wang, X.Y.; Li, F.; Xu, K.L. T273 plays an important role in the activity and structural stability of arginine kinase (2014), Int. J. Biol. Macromol., 63, 21-28.
[Si 2014] Si, Y.X.; Song, J.J.; Fang, N.Y.; Wang, W.; Wang, Z.J.; Yang, J.M.; Qian, G.Y.; Yin, S.J.; Park, Y.D. Purification, characterization, and unfolding studies of arginine kinase from Antarctic krill (2014), Int. J. Biol. Macromol., 67, 426-432.
[Lopez-Zavala 2013] Lopez-Zavala, A.A.; Garcia-Orozco, K.D.; Carrasco-Miranda, J.S.; Sugich-Miranda, R.; Velazquez-Contreras, E.F.; Criscitiello, M.F.; Brieba, L.G.; Rudino-Pinera, E.; Sotelo-Mundo, R.R. Crystal structure of shrimp arginine kinase in binary complex with arginine-a molecular view of the phosphagen precursor binding to the enzyme (2013), J. Bioenerg. Biomembr., 45, 511-518.
[Zhang 2016] Zhang, G.; Yan, G.; Yang, X.; Wong, Y.; Sun, J.; Zhang, Y.; He, L.; Xu, Y.; Qian, P. Characterization of arginine kinase in the barnacle Amphibalanus amphitrite and its role in the larval settlement (2016), J. Exp. Zool. B, 326, 237-249.
[Ooi 2015] Ooi, C.P.; Rotureau, B.; Gribaldo, S.; Georgikou, C.; Julkowska, D.; Blisnick, T.; Perrot, S.; Subota, I.; Bastin, P. The flagellar arginine kinase in Trypanosoma brucei is important for infection in tsetse flies (2015), PLoS ONE, 10, e0133676.
[Voncken 2013] Voncken, F.; Gao, F.; Wadforth, C.; Harley, M.; Colasante, C. The phosphoarginine energy-buffering system of Trypanosoma brucei involves multiple arginine kinase isoforms with different subcellular locations (2013), PLoS ONE, 8, e65908.
[Fang 2014] Fang, N.; Lee, J.; Yin, S.; Wang, W.; Wang, Z.; Yang, J.; Qian, G.; Si, Y.; Park, Y. Effects of osmolytes on arginine kinase from Euphausia superba: A study on thermal denaturation and aggregation (2014), Process Biochem., 49, 936-947.
[Yang 2020] Yang, Z.; Huang, X.; Liao, H.; Zhang, Z.; Sun, F.; Kou, S.; Bao, Z. Structure and functional analysis reveal an important regulated role of arginine kinase in Patinopecten yessoensis under low pH stress (2020), Aquat. Toxicol., 222, 105452 .
[Zhang 2020] Zhang, N.; Jiang, H.; Meng, X.; Qian, K.; Liu, Y.; Song, Q.; Stanley, D.; Wu, J.; Park, Y.; Wang, J. Broad-complex transcription factor mediates opposing hormonal regulation of two phylogenetically distant arginine kinase genes in Tribolium castaneum (2020), Commun. Biol., 3, 631 .
[Dong 2019] Dong, F.; Zhang, N.; Xie, Z.; Meng, X.; Qian, K.; Ji, C.; Lu, M.; Du, Y.; Wang, J. Characterization and in vitro expression of arginine kinase gene in the invasive western flower thrips, Frankliniella occidentalis (2019), Comp. Biochem. Physiol. B, 229, 51-57 .
[Rao 2020] Rao, Z.; Kim, S.Y.; Li, X.; Kim, D.S.; Kim, Y.J.; Park, J.H. Insight into structural aspects of histidine 284 of Daphnia magna arginine kinase (2020), Mol. Cells, 43, 784-792 .
[Laino 2017] Laino, A.; Lopez-Zavala, A.A.; Garcia-Orozco, K.D.; Carrasco-Miranda, J.S.; Santana, M.; Stojanoff, V.; Sotelo-Mundo, R.R.; Garcia, C.F. Biochemical and structural characterization of a novel arginine kinase from the spider Polybetes pythagoricus (2017), PeerJ, 5, e3787 .
[Matsuo 2017] Matsuo, T.; Yano, D.; Uda, K.; Iwasaki, N.; Suzuki, T. Arginine kinases from the precious corals Corallium rubrum and Paracorallium japonicum presence of two distinct arginine kinase gene lineages in Cnidarians (2017), Protein J., 36, 502-512 .
[Yano 2018] Yano, D.; Suzuki, T. Kinetic analyses of the substrate inhibition of Paramecium arginine kinase (2018), Protein J., 37, 581-588 .